Reaction: fusicoccin J (MNXM11610) = fusicoccin (MNXM726231)
Not balanced or not checked.

The same reaction in each source database:
- MetaCyc: fusicoccin J => fuscicoccin A
- ModelSEED: diterpene glucoside = diterpene glycoside

Names: RXN-11844.c

Source identifiers: MetaCyc RXN-15604, ModelSEED rxn22184
MetaNetX MNXR119486
